Pathway figure: Metabolic pathways for the identified metabolites
Paper: Metabolomic profiling reveals altered phenylalanine metabolism in Parkinson’s disease in an Egyptian cohort. Nourhan Shebl, et al. Front Mol Biosci. 2024;11(NA). PMC10955577, F4

Caption: The metabolic pathways for the identified metabolites. Compared to reference controls (C), the blue boxes show the metabolites that are significantly lower in patients (P), while the orange box shows the metabolite that is significantly higher in patients. On the other hand, the yellow shaded circles represent the metabolites that appear in patients only and not in controls, while the blue shaded metabolites are some molecules that may have a role in developing the clinical symptoms of PD according to literature. This pathway was derived from KEGG database
